Relations of Homo sapiens TCP10L3 in Comparative Toxicogenomics Database, through Pathway Commons

TCP10L3 is affected by bis(2-ethylhexyl) phthalate [PMID 31163220]; cyclosporin A [PMID 27989131]; silicon dioxide [PMID 25895662].